Transcription factor: NFRKB (nuclear factor related to kappaB binding protein)
Species: Homo sapiens
Database: OmniPath curated transcription factor targets

Targets, with the resources that list them (1):
- JUN (Jun proto-oncogene, AP-1 transcription factor subunit): TRRUST; PMID 22291976
